HTR6
Organism: Homo sapiens
Identifier: P50406
Protein name: 5-hydroxytryptamine receptor 6

Regulation collected from pathway and interaction resources:
1. GNAS (Neuroendocrine secretory protein 55) acts on HTR6 [CellTalkDB, Cellinker, EMBRACE, Fantom5, HINT, HPRD, Ramilowski2015, iTALK; PMID 11916537, 35714614, 37327704]
2. GNAS (Protein ALEX) acts on HTR6 [CellTalkDB, Cellinker, EMBRACE, Fantom5, HINT, HPRD, Ramilowski2015, iTALK; PMID 11916537, 35714614, 37327704]
3. GNAS (Guanine nucleotide-binding protein G(s) subunit alpha isoforms short) acts on HTR6 [CellTalkDB, Cellinker, EMBRACE, Fantom5, HINT, HPRD, Ramilowski2015, iTALK; PMID 11916537, 35714614, 37327704]
4. GNAS (Guanine nucleotide-binding protein G(s) subunit alpha isoforms XLas) acts on HTR6 [CellTalkDB, Cellinker, EMBRACE, Fantom5, HINT, HPRD, Ramilowski2015, iTALK; PMID 11916537, 35714614, 37327704]
5. TPH1 (Tryptophan 5-hydroxylase 1) activates HTR6 [CellTalkDB, Fantom5, HPMR, Wang, iTALK; PMID 32196115, 10953292]
6. CDK5 (Cyclin-dependent kinase 5) inhibits HTR6 [PhosphoSite, SIGNOR; PMID 32047117]
7. SLC18A1+TPH1 complex acts on HTR6 [CellChatDB, CellPhoneDB; PMID 23328530]
8. SLC18A1+TPH2 complex acts on HTR6 [CellChatDB, CellPhoneDB; PMID 23328530]
9. SLC18A2+TPH1 complex acts on HTR6 [CellChatDB, CellPhoneDB; PMID 23328530]
10. SLC18A2+TPH2 complex acts on HTR6 [CellChatDB, CellPhoneDB; PMID 23328530]
11. SLC6A4+TPH1 complex acts on HTR6 [CellChatDB, CellPhoneDB; PMID 23328530]
12. SLC6A4+TPH2 complex acts on HTR6 [CellChatDB, CellPhoneDB; PMID 23328530]
13. SNX14 (Sorting nexin-14) acts on HTR6 [Cellinker; PMID 25795301]
14. Signalling regulators without a cited paper, each acts on HTR6: DDC [CellChatDB, CellPhoneDB]
15. 5202 acts on HTR6 [Guide2Pharma; PMID 8522988, 9284367, 9730917]
16. Phosphorylation at Ser350 by CDK5 [PhosphoSite, SIGNOR; PMID 32047117]
17. Binding partners, no direction known: COPS5 [InnateDB, Lit-BM-17; PMID 20093369]

Intercellular roles and location: adhesion, cell adhesion, cell surface, extracellular, intracellular, plasma membrane, plasma membrane transmembrane, receptor, transmembrane